LAT-GRB2 complex, Fyn-mLck(KA) or Syk kinase activated

Organism: Homo sapiens

Subunits
Growth factor receptor-bound protein 2 (GRB2, UniProt P62993). Isoform GRB3-3 does not bind to phosphorylated epidermal growth factor receptor (EGFR) but inhibits EGF-induced transactivation of a RAS-responsive element. Isoform GRB3-3 acts as a dominant negative protein over GRB2 and by suppressing proliferative signals, may trigger active programmed cell death
Linker for activation of T-cells family member 1 (LAT, UniProt O43561). Required for TCR (T-cell antigen receptor)- and pre-TCR- mediated signaling, both in mature T-cells and during their development. Involved in FCGR3 (low affinity immunoglobulin gamma Fc region receptor III)-mediated signaling in natural killer cells and FCER1 (high affinity immunoglobulin epsilon receptor)-mediated signaling in mast cells. Couples activation of these receptors and their associated kinases with distal intracellular events such as mobilization of intracellular calcium stores, PKC activation, MAPK activation or cytoskeletal reorganization through the recruitment of PLCG1, GRB2, GRAP2, and other signaling molecules